compound 1a [PMID: 23597791]
Type: synthetic organic

Targets:
- Erythrocyte urea transporter [SLC14A1] (inhibitor, inhibition; pIC50 8.0; human; PMID 23597791)
- Erythrocyte urea transporter [Slc14a1] (inhibitor, inhibition; pIC50 7.6; mouse; PMID 23597791)